The Actinobacterial Nutrient-sensing Signal Transduction Pathway Controlling Glutamate Metabolism (SigT) Family (TC 9.B.321)
============================================================

Transporter Classification Database family. Class 9: Incompletely Characterized Transport Systems; subclass 9.B: Putative transport proteins.

The Actinobacterial Nutrient-sensing Signal Transduction Pathway Controlling Glutamate Metabolism (SigT) Family

Nutrients stimulate phosphorylation of the protein kinase G (PknG) substrate, GarA, in Mycobacterium smegmatis and Mycobacterium tuberculosis. The action of GarA in regulating central metabolism depends upon whether it is phosphorylated. Bhattacharyya et al. 2018 revealed the mechanism by which nutrients activate PknG. Two genes were identified as co-conserved and co-expressed with the pknG gene. Their products are a lipoprotein, GlnH, and a transmembrane protein, GlnX. They showed that GlnX is functionally linked to PknG activation, and the ligand specificity of GlnH proved to match the amino acids that stimulate GarA phosphorylation. The structures of GlnH in complex with different amino acid ligands (aspartate, glutamate, and asparagine) were determined. It was proposed that the amino acid concentration in the periplasm is sensed by GlnH, and that protein-protein interactions allow transmission of this information across the membrane via GlnX to activate PknG. This sensory system would allow regulation of nutrient utilization in response to changes in nutrient availability.

The sensor, signaling, and effector proteins are conserved throughout the Actinobacteria, including the human pathogen Mycobacterium tuberculosis, the industrial amino acid producer Corynebacterium glutamicum, and the antibiotic-producing Streptomyces species (Bhattacharyya et al. 2018).